A compound

Properties
Formula: C4H4O
Exact mass: 68.0262
Mol weight: 68.07

Reactions
this compound + NAD+ + H2O <=> 3-Butynoate + NADH + H+ (R05119)
this compound + PQQ + H2O <=> 3-Butynoate + PQQH2 (R05120)
this compound + PQQH2 <=> 3-Butyn-1-ol + PQQ (R05121)

Pathways
Butanoate metabolism (map00650)

Name of this compound: 3-Butyn-1-al
KEGG compound C06145

Cross-references
CAS: 52844-23-2
PubChem: 8401
ChEBI: 28180
J-GLOBAL: J694.532E
